Reaction: 7-Methylhypoxanthine (MNXM1101278) + 2 O2 (MNXM735438) + 2 H2O (WATER) = 2 H2O2 (MNXM732620) + 7-Methyluric acid (MNXM8212)
Not balanced or not checked.

The same reaction in each source database:
- SABIO-RK: 2 H2O + 2 O2 + 7-Methylhypoxanthine = 2 H2O2 + 7-Methylurate

Names: xanthine oxidase
EC numbers: 1.17.3.2 (xanthine oxidase)
Source identifiers: SABIO-RK 11898
MetaNetX MNXR130895
